PSD3 (pleckstrin and Sec7 domain containing 3)
Signalling relations curated in SPIKE. Organism: Homo sapiens.

Member of: GEFs (family)